LBX1: pathway-derived functional interactions
Reactome functional interaction network. Organism: Homo sapiens.

LBX1 is acted on by [expression control] CTBP2, SUZ12, TCF12.